MNXR165339: reaction in the MetaNetX namespace

Reaction: Glucoselysine (MNXM156383) [side 1] + an [HPr protein]-Npi-phospho-L-histidine (MNXM162243) [side 2] + 2 H(+) (MNXM1) [side 2] = Glucoselysine-6-phosphate (MNXM156384) [side 2] + an [HPr]-L-histidine (MNXM162244) [side 2]
Mass and charge balanced. Transport between compartments.
Compounds:
- Glucoselysine (MNXM156383; chebi:138877), C12H24N2O7, charge 0, SMILES N[C@@H](CCCCN[C@@H]1[C@@H](O)[C@H](O)[C@@H](CO)O[C@H]1O)C(=O)O
- an [HPr protein]-Npi-phospho-L-histidine (MNXM162243; metacycM:Hpr-pi-phospho-L-histidines), C6H6N3O4P*2, charge -2, SMILES [*]N[C@@H](CC1=CN=CN1P(=O)([O-])[O-])C([*])=O
- H(+) (MNXM1; mnx:PROTON), H, charge 1, SMILES [H+]
- Glucoselysine-6-phosphate (MNXM156384; chebi:172917), C12H25N2O10P, charge 0, SMILES N[C@@H](CCCCN[C@@H]1[C@@H](O)[C@H](O)[C@@H](COP(=O)(O)O)O[C@H]1O)C(=O)O
- an [HPr]-L-histidine (MNXM162244; metacycM:Hpr-Histidine), C6H7N3O*2, charge 0, SMILES [*]N[C@@H](CC1=CNC=N1)C([*])=O
EC numbers: 2.7.1

The same reaction in each source database:
- MetaCyc RXN1QP9-72: an [HPr protein]-Npi-phospho-L-histidine [inside] + N6-(D-glucosyl)-L-lysine [outside] => an [HPr]-L-histidine [inside] + N6-(6-phospho-D-glucosyl)-L-lysine [inside]
